A human signalling or metabolic network element (an asterisk marks a variant)

Definition
vCyclin -> CDK4/6 -> RB1 // E2F

Steps
Step 1: vCyclin activates CDK4/6 (CDK4, CDK6).
Step 2: CDK4/6 acts upstream of RB1.
Step 3: RB1 has lost its interaction with E2F (E2F1, E2F2, E2F3).

Perturbants
K21663 (vCyclin)  vCyclin; KSHV cyclin homolog

Genes
CDK4; cyclin dependent kinase 4 (GeneID 1019)
CDK6; cyclin dependent kinase 6 (GeneID 1021)
RB1; RB transcriptional corepressor 1 (GeneID 5925)
E2F1; E2F transcription factor 1 (GeneID 1869)
E2F2; E2F transcription factor 2 (GeneID 1870)
E2F3; E2F transcription factor 3 (GeneID 1871)

Name of this network: KSHV vCyclin to cell cycle G1/S
KEGG network element N00168, Homo sapiens
Type: Pathogen

Network maps
Cell cycle (cancer) (nt06230)
Kaposi sarcoma-associated herpesvirus (KSHV) (nt06164)

Pathways
Kaposi sarcoma-associated herpesvirus infection (hsa05167)

Diseases
Kaposi sarcoma (H00041)

References
Schulz TF and Moore PS. Kaposi's sarcoma-associated herpesvirus: a new human tumor virus, but how? Trends Microbiol 7:196-200 (1999) doi:10.1016/S0966-842X(99)01495-X
Direkze S and Laman H. Regulation of growth signalling and cell cycle by Kaposi's sarcoma-associated herpesvirus genes. Int J Exp Pathol 85:305-19 (2004) doi:10.1111/j.0959-9673.2004.00407.x
Moore PS and Chang Y. Antiviral activity of tumor-suppressor pathways: clues from molecular piracy by KSHV. Trends Genet 14:144-50 (1998) PMID:9594662
Verma SC and Robertson ES. Molecular biology and pathogenesis of Kaposi sarcoma-associated herpesvirus. FEMS Microbiol Lett 222:155-63 (2003) doi:10.1016/S0378-1097(03)00261-1
Mesri EA et al. Kaposi's sarcoma and its associated herpesvirus. Nat Rev Cancer 10:707-19 (2010) doi:10.1038/nrc2888
